Curated chemical-gene interactions, Comparative Toxicogenomics Database
Organism: Rattus norvegicus

Interactions in context:
- [the compound co-treated with argan oil] inhibits the reaction [Hydrogen Peroxide results in decreased expression of ALB protein] (PMID 29463041)
- [the compound co-treated with argan oil] inhibits the reaction [Hydrogen Peroxide results in increased expression of GPT protein] (PMID 29463041)

Effects on cell and tissue processes:
- [the compound co-treated with argan oil] inhibits the reaction [[Hydrogen Peroxide affects cholesterol metabolic process] which results in increased abundance of Cholesterol], in Blood (PMID 29463041)
- [the compound co-treated with argan oil] inhibits the reaction [[Hydrogen Peroxide affects cholesterol metabolic process] which results in increased abundance of Cholesterol, HDL], in Blood (PMID 29463041)
- the compound inhibits the reaction [argan oil inhibits the reaction [[Hydrogen Peroxide affects cholesterol metabolic process] which results in decreased abundance of Cholesterol, HDL]], in Blood (PMID 29463041)
- [the compound co-treated with argan oil] inhibits the reaction [[Hydrogen Peroxide affects triglyceride metabolic process] which results in increased abundance of Triglycerides], in Blood (PMID 29463041)
- [the compound co-treated with argan oil] inhibits the reaction [[Hydrogen Peroxide affects urea metabolic process] which results in increased abundance of Urea], in Blood (PMID 29463041)

Compound: Clove Oil (MeSH D045783)
